Organism: Hahella chejuensis (strain KCTC 2396)

Sub-pathway: (S)-dihydroorotate from bicarbonate
Step 2 of 3: Aspartate carbamoyltransferase catalytic subunit, gene pyrB (HCH_00553), UniProt Q2SPG7, EC 2.1.3.2
  carbamoyl phosphate + L-aspartate = N-carbamoyl-L-aspartate + phosphate + H(+) [RHEA:20013]
  Function: Catalyzes the condensation of carbamoyl phosphate and aspartate to form carbamoyl aspartate and inorganic phosphate, the committed step in the de novo pyrimidine nucleotide biosynthesis pathway.
  Evidence for the pathway: by sequence model
Step 3 of 3: Dihydroorotase, gene pyrC (HCH_04992), UniProt Q2SCE3, EC 3.5.2.3
  (S)-dihydroorotate + H2O = N-carbamoyl-L-aspartate + H(+) [RHEA:24296]
  Cofactors: Zn(2+)
  Evidence for the pathway: by sequence model

Sub-pathway: orotate from (S)-dihydroorotate (quinone route)
Step 1 of 1: Dihydroorotate dehydrogenase (quinone), gene pyrD (HCH_04965), UniProt Q2SCG9, EC 1.3.5.2
  (S)-dihydroorotate + a quinone = orotate + a quinol [RHEA:30187]
  Cofactors: FMN
  Location: Cell membrane; Peripheral membrane protein
  Evidence for the pathway: by sequence model

Sub-pathway: UMP from orotate
Step 1 of 2: Orotate phosphoribosyltransferase, gene pyrE (HCH_06340), UniProt Q2S8N8, EC 2.4.2.10
  orotidine 5'-phosphate + diphosphate = orotate + 5-phospho-alpha-D-ribose 1-diphosphate [RHEA:10380]
  Cofactors: Mg(2+)
  Evidence for the pathway: by sequence model
Step 2 of 2: Orotidine 5'-phosphate decarboxylase, gene pyrF (HCH_04974), UniProt Q2SCG0, EC 4.1.1.23
  orotidine 5'-phosphate + H(+) = UMP + CO2 [RHEA:11596]
  Function: Catalyzes the decarboxylation of orotidine 5'-monophosphate (OMP) to uridine 5'-monophosphate (UMP).
  Evidence for the pathway: by sequence model

Pathway: UMP biosynthesis via de novo pathway (pyrimidine metabolism) in Hahella chejuensis (strain KCTC 2396).
